MNXR162442: Alpha-D-Ribose 1-phosphate transport from the cytosol to the chloroplast

Reaction: alpha-D-ribose 1-phosphate [side 1] = alpha-D-ribose 1-phosphate [side 2]
Mass and charge balanced. Transport between compartments.

The same reaction in each source database:
- BiGG R1Pt_h (Alpha-D-Ribose 1-phosphate transport from the cytosol to the chloroplast): Alpha-D-Ribose 1-phosphate [chloroplast] = Alpha-D-Ribose 1-phosphate [cytosol]
